(S)-miconazole (cpd41143) in ModelSEED biochemistry

formula C18H15Cl4N2O, charge 1; SMILES Clc1ccc(CO[C@H](Cn2cc[nH+]c2)c2ccc(Cl)cc2Cl)c(Cl)c1; InChIKey BYBLEWFAAKGYCD-GOSISDBHSA-O

Synonyms: 1-[(2S)-2-[(2,4-dichlorobenzyl)oxy]-2-(2,4-dichlorophenyl)ethyl]-1H-imidazole

ChEBI 82897

Formed in:
- H2O [inside] + ATP [inside] + (S)-miconazole [inside] => ADP [inside] + Phosphate [inside] + H+ [inside] + (S)-miconazole [outside] (rxn55156)